Reaction: 10-formyltetrahydrofolate(2-) (CHEBI:57454) + N(1)-(5-phospho-D-ribosyl)glycinamide(1-) (CHEBI:58457) => (6S)-5,6,7,8-tetrahydrofolate(2-) (CHEBI:57453) + N(2)-formyl-N(1)-(5-phospho-D-ribosyl)glycinamide(2-) (CHEBI:58426) + hydron (CHEBI:15378)

Catalytic residues:
- His108 (His108 in PDB 1grc chain A, CATH 3.40.50.170): activator, attractive charge-charge interaction, electrostatic stabiliser, hydrogen bond donor, increase electrophilicity
- Ser135 (Ser135 in PDB 1grc chain A, CATH 3.40.50.170): electrostatic stabiliser, hydrogen bond donor, steric role
- Asp144 (Asp144 in PDB 1grc chain A, CATH 3.40.50.170): attractive charge-charge interaction, electrostatic stabiliser, hydrogen bond acceptor, increase electrophilicity
- Asn106 (Asn106 in PDB 1grc chain A, CATH 3.40.50.170): electrostatic stabiliser, hydrogen bond donor, increase electrophilicity

Mechanism proposal 1 (rating 3 of 3): Folate binding induces active site rearrangements involving Asp144 and His108. Asp144 forms a salt bridge to the imidazolium of His108 and the formyl group is positioned to form hydrogen bonds to Asn106 and the protonated imidazolium group of His108. Asn106 may fine-tune the location of the formyl group. A low-dielectric active site environment favours the free base form of the amino group of GAR, poised to attack the activated formyl group to form presumably a tetrahedral intermediate in the transfer process. A proton is switched from GAR to the N10 of folate mediated by a catalytic water molecule, followed by breakdown of the tetrahedral intermediate and product release. The positioning of the catalytic water molecule may also be assisted by Asp144.
Step 1. The free base form of glycinamide ribonucleotide attacks the activated formyl group to form an anionic tetrahedral intermediate.
Step 2. The tetrahedral intermediate collapses, to produce the formylated phosphor-ribosyl glycinamide with concomitant reprotonation of the tetrafolate through a conserved water molecule.
Chemical components: bimolecular nucleophilic addition, overall product formed, intermediate formation, overall reactant used, elimination (not covered by the Ingold mechanisms)
References: (PMID:10433709); (PMID:8688421); (PMID:1631098)

The enzyme is glycinamide ribonucleotide transformylase (EC 2.1.2.2), M-CSA entry 363. Reference protein: purN (P08179) of Escherichia coli (strain K12).
Glycinamide ribonucleotide transformylase (GRT) catalyses the first two steps of purine biosynthesis: the transfer of formyl from 10-formyltetrahydrofolate to the amino group of glycinamide ribonucleotidem, forming glycinamide ribonucleotide and tetrahydrofolate. The enzyme’s role in DNA nucleotide biosynthesis makes it an interesting target for anti-neoplastic agents and for developing novel antifolate drugs to be used in cancer chemotherapy. Due to its biological and pharmacological significance, it has been the subject of intensive studies.
